Regulon: FadR regulon
Organism: Bacillus amyloliquefaciens FZB42
Source: RegPrecise 3
Regulator type: Transcription factor
Regulation mode: repressor
Size: 10 genes in 5 operons
Method: comparative genomics reconstruction; positions are relative to the first gene's start codon
Biological process: Fatty acid degradation
Effector: Palmitoyl-CoA; Oleoyl-CoA
Regulator family: TetR
Regulator locus tag: RBAM_025610
Regulog: FadR - Bacillales

Regulated operons:
Operon fadN-fadA-fadE
  Site: ATGAATGACTATTCATTCAA at -39 (score 6.7)
  fadN (RBAM_029920): Enoyl-CoA hydratase (EC 4.2.1.17) / 3-hydroxyacyl-CoA dehydrogenase (EC 1.1.1.35)
  fadA (RBAM_029910): 3-ketoacyl-CoA thiolase (EC 2.3.1.16)
  fadE (RBAM_029900): Acyl-CoA dehydrogenase (EC 1.3.99.3)
Operon fadF
  Site: TTGACTGAACACTCATTCAT at -82 (score 6.3)
  fadF (RBAM_034330): Fe-S oxidoreductase
Operon fadR-fadB-etfB-etfA
  Site: ATGAATGAATAGTCATTCAT at -38 (score 6.9)
  fadR (RBAM_025610): Transcriptional regulator of fatty acids degradation, TetR family
  fadB (RBAM_025600): Enoyl-CoA hydratase (EC 4.2.1.17)
  etfB (RBAM_025590): Electron transfer flavoprotein, beta subunit
  etfA (RBAM_025580): Electron transfer flavoprotein, alpha subunit
Operon lcfB
  Site: ATGAATGACTATTCATTCAT at -44 (score 6.9)
  lcfB (RBAM_010470): Long-chain-fatty-acid--CoA ligase (EC 6.2.1.3)
Operon ykuF
  Site: ATGAATGATTATTCATTCAA at -40 (score 6.8)
  ykuF (RBAM_013850): 2,4-dienoyl-CoA reductase, mitochondrial precursor (EC 1.3.1.34)
